# UDP-N-acetylglucosamine pyrophosphorylase (QRI1, UniProt P43123)

Organism: Saccharomyces cerevisiae S288C
EC: 2.7.7.23

## Reactions catalysed
N-Acetyl-glucosamine 1-phosphate + Uridine triphosphate + Hydrogen Ion => Pyrophosphate + Uridine diphosphate-N-acetylglucosamine